Biosynthesis of alkaloids derived from shikimate pathway
KEGG reference pathway map01063
Class: Pathway map

[Compounds]
  Pyruvate (C00022)
  Acetyl-CoA (C00024)
  2-Oxoglutarate (C00026)
  Oxaloacetate (C00036)
  Succinate (C00042)
  Phosphoenolpyruvate (C00074)
  L-Tryptophan (C00078)
  L-Phenylalanine (C00079)
  L-Tyrosine (C00082)
  D-Fructose 6-phosphate (C00085)
  Succinyl-CoA (C00091)
  Anthranilate (C00108)
  D-Glyceraldehyde 3-phosphate (C00118)
  Fumarate (C00122)
  (S)-Malate (C00149)
  Citrate (C00158)
  Benzoate (C00180)
  L-Valine (C00183)
  3-Phospho-D-glycerate (C00197)
  3-Phospho-D-glyceroyl phosphate (C00236)
  Chorismate (C00251)
  Prephenate (C00254)
  alpha-D-Glucose (C00267)
  D-Erythrose 4-phosphate (C00279)
  Isocitrate (C00311)
  Caffeoyl-CoA (C00323)
  D-Fructose 1,6-bisphosphate (C00354)
  3,4-Dihydroxy-L-phenylalanine (C00355)
  Tryptamine (C00398)
  cis-Aconitate (C00417)
  Tyramine (C00483)
  Shikimate (C00493)
  2-Methylpropanoyl-CoA (C00630)
  2-Phospho-D-glycerate (C00631)
  5-Hydroxy-L-tryptophan (C00643)
  alpha-D-Glucose 6-phosphate (C00668)
  4-Hydroxy-3-methoxy-benzaldehyde (C00755)
  Berberine (C00757)
  Serotonin (C00780)
  3-(4-Hydroxyphenyl)pyruvate (C01179)
  Morphine (C01516)
  Ephedrine (C01575)
  Vindoline (C01626)
  Columbamine (C01795)
  Secologanin (C01852)
  Camptothecin (C01897)
  (S)-Reticuline (C02105)
  (S)-Scoulerine (C02106)
  3-Dehydroshikimate (C02637)
  (+)-(1S,2S)-Pseudoephedrine (C02765)
  N-Methylanthranilate (C03005)
  3-alpha(S)-Strictosidine (C03470)
  Indoleglycerol phosphate (C03506)
  4,21-Dehydrogeissoschizine (C03677)
  Dopamine (C03758)
  4-Hydroxyphenylacetaldehyde (C03765)
  Isocorypalmine (C04118)
  (S)-N-Methylcoclaurine (C05176)
  (R)-Reticuline (C05178)
  Protopine (C05189)
  3'-Hydroxy-N-methyl-(S)-coclaurine (C05202)
  Salutaridinol (C05220)
  3-Methoxytyramine (C05587)
  (S)-Norcoclaurine (C06160)
  (S)-Coclaurine (C06161)
  Macarpine (C06165)
  Codeinone (C06171)
  Thebaine (C06173)
  N-Acetylanthranilate (C06332)
  Strychnine (C06522)
  Quinine (C06526)
  Quinidine (C06527)
  Cinchonine (C06528)
  Papaverine (C06533)
  Physostigmine (C06535)
  Harmaline (C06536)
  Harmine (C06538)
  Mescaline (C06546)
  Capsaicin (C06866)
  Vinblastine (C07201)
  Deacetylisoipecoside (C07304)
  Ergotamine (C07544)
  Tubocurarine (C07547)
  Psilocybin (C07576)
  Colchicine (C07592)
  D-Cathine (C08300)
  Cathinone (C08301)
  Psilocin (C08312)
  Galanthamine (C08526)
  Lycorine (C08532)
  Ajmalicine (C09024)
  Calligonine (C09089)
  Catharanthine (C09107)
  Harman (C09209)
  Tetrahydroharmine (C09243)
  Tabersonine (C09244)
  Cephaeline (C09390)
  Emetine (C09421)
  (S)-Isoboldine (C09541)
  (-)-Salsolinol (C09642)
  (+)-Tetrandrine (C09654)
  Acronycine (C10632)
  Dictamnine (C10660)
  Melicopicine (C10722)
  Peganine (C10733)
  Rutacridone (C10738)
  Skimmianine (C10740)
  Demecolcine (C11250)
  Cinchonidine (C11379)
  Cathenamine (C11680)
  Stemmadenine (C11691)
  Protoemetine (C11816)
  1,3-Dihydroxy-N-methylacridone (C12093)
  Crinine (C12162)
  Norgalanthamine (C12173)
  Anhalamine (C12231)
  Vanillylamine (C16666)
  3,4-Dihydroxybenzaldehyde (C16700)
  Norbelladine (C16701)
  4'-O-Methylnorbelladine (C16702)
  N-Demethylnarwedine (C16703)
  Anhalonidine (C16704)
  Anhalonine (C16705)
  4-Hydroxydihydrocinnamaldehyde (C16706)
  (S)-Autumnaline (C16707)
  Isoandrocymbine (C16708)
  O-Methylandrocymbine (C16709)
  N-Formyldemecolcine (C16710)
  Deacetylcolchicine (C16712)
  Floramultine (C16713)
  Kreysigine (C16714)
  4-Hydroxy-2-quinolone (C16716)
  (-)-Norephedrine (C16719)
  Platydesmine (C16721)
  Pumiloside (C16723)
  Strictosamide (C16724)
  Deoxypumiloside (C16725)
  Cinchoninone (C16726)
  Cinchonamine (C16727)
  Quinidinone (C16728)
  Corynantheal (C16735)
  Pyruvophenone (C17268)
  8-Methyl-6-nonenoic acid (C18202)

[Related pathways]
  Glycolysis / Gluconeogenesis (map00010)
  Citrate cycle (TCA cycle) (map00020)
  Tryptophan metabolism (map00380)
  Phenylalanine, tyrosine and tryptophan biosynthesis (map00400)
  Indole alkaloid biosynthesis (map00901)
  Isoquinoline alkaloid biosynthesis (map00950)
  Drug metabolism - cytochrome P450 (map00982)
  Antineoplastics - agents from natural products (map07042)
  Cholinergic and anticholinergic drugs (map07220)
